# Complement hyperactivation, angiopathic thrombosis, and protein-losing enteropathy
KEGG disease H02904
Category: Primary immunodeficiency

Complement hyperactivation, angiopathic thrombosis, and protein-losing enteropathy (CHAPLE) is characterized by early-onset gastrointestinal symptoms, edema, malnutrition, hypoalbuminemia, and hypogammaglobulinemia. It has been reported that mutations in CD55 cause this syndrome. CD55 encodes the decay-accelerating factor (DAF), a widely expressed glycosylphosphatidylinositol-linked membrane protein. DAF regulates complement activation by inhibiting C3 and C5 cleavage and activation, thus protecting cells against complement-induced self-injury.

## Genes
* CD55 (CD55 molecule (Cromer blood group))

## Classification
* Human diseases in ICD-11 classification > 04 Diseases of the immune system > Primary immunodeficiencies > 4A00  Primary immunodeficiencies due to disorders of innate immunity

## Cross-references
* ICD-11: 4A00.1Y
* MeSH: D011504
* OMIM: 226300

## References
* Kurolap A et al. Loss of CD55 in Eculizumab-Responsive Protein-Losing Enteropathy. N Engl J Med 377:87-89 (2017) doi:10.1056/NEJMc1707173
* Ozen A et al. CD55 Deficiency, Early-Onset Protein-Losing Enteropathy, and Thrombosis. N Engl J Med 377:52-61 (2017) doi:10.1056/NEJMoa1615887
